Organism: Mus musculus

Ligands in cell-cell communication lists:
- L-Cysteine: listed by MEBOCOST; metabolite transporter
- L-Isoleucine: listed by MEBOCOST; metabolite transporter
- L-Leucine: listed by MEBOCOST; metabolite transporter
- L-Methionine: listed by MEBOCOST; metabolite transporter
- L-Phenylalanine: listed by MEBOCOST; metabolite transporter
- L-Valine: listed by MEBOCOST; metabolite transporter

Receptor: Slc43a2
Protein name: Large neutral amino acids transporter small subunit 4